ATP6V1B2 (Homo sapiens): relations recorded in Recon X
These relations were computed from reaction records, so a cited paper may support only one of the underlying steps.

ATP6V1B2 catalyses a step that follows the step catalysed by ABTB2 [PMID 1657986, 10224039, 12054464, 12628346]; AQP8 [PMID 10224039, 12628346, 15749715]; CA1 [PMID 120192, 234739, 1554744, 2169869, 3080418, 4994926 and 21 more]; CA12 [PMID 7574487, 10224039, 11101628, 11172051, 11676494, 12628346 and 1 more]; CA13 [PMID 120192, 234739, 1554744, 2169869, 3080418, 4994926 and 21 more]; CA2 [PMID 120192, 234739, 1554744, 2169869, 3080418, 4994926 and 21 more]; CA3 [PMID 120192, 234739, 1554744, 2169869, 3080418, 4994926 and 21 more]; CA4 [PMID 7574487, 10224039, 11101628, 11172051, 11676494, 12628346 and 1 more]; CA7 [PMID 120192, 234739, 1554744, 2169869, 3080418, 4994926 and 21 more]; CA9 [PMID 7574487, 10224039, 11101628, 11172051, 11676494, 12628346 and 1 more]; CAT [PMID 1657986, 10224039, 12054464, 12628346]; ITPA [PMID 10224039, 10727395, 12628346]; NME1 [PMID 9572882, 9916796, 9924799, 10224039, 10888887, 12628346 and 3 more]; NME1-NME2 [PMID 10224039, 12628346]; NME2 [PMID 9572882, 9916796, 9924799, 10224039, 10888887, 12628346 and 3 more]; NME3 [PMID 9572882, 9916796, 10224039, 10888887, 12628346, 18157129 and 2 more]; NME4 [PMID 9098850, 9572882, 9916796, 10224039, 10888887, 12628346 and 3 more]; NME5 [PMID 9572882, 9916796, 10224039, 10888887, 12628346, 18157129 and 2 more]; NME6 [PMID 9572882, 9916796, 10224039, 10888887, 12628346, 18157129 and 2 more]; NME7 [PMID 9572882, 9916796, 10224039, 10888887, 12628346, 18157129 and 2 more]; NUDT2 [PMID 7767787, 9479504, 10224039, 12628346]; PKLR [PMID 1896471, 2040271, 3126495, 10224039, 11960989, 12628346 and 5 more]; PKM [PMID 1896471, 2040271, 3126495, 10224039, 11960989, 12628346 and 5 more]; SGPL1 [PMID 1459, 8132483, 10224039, 12628346, 14598172, 18406340]; SLC25A19 [PMID 10224039, 11226231, 12628346].
ATP6V1B2 catalyses a step that follows the step catalysed by SLC25A4 [PMID 2648994, 5840415, 5857365, 9587671, 10224039, 11809823 and 4 more]; SLC5A1 [PMID 2490366, 8063771, 10224039, 11024018, 11034615, 12628346 and 1 more]; TMEM54 [PMID 10224039, 12628346].
ATP6V1B2 catalyses a step that precedes the step catalysed by AK1 [PMID 40615, 10224039, 11912132, 12628346, 17662945]; AK5 [PMID 9434148, 10224039, 12628346]; AK7 [PMID 10224039, 12628346]; GUK1 [PMID 177353, 211390, 6248551, 8663313, 10224039, 12628346 and 1 more]; MTAP [PMID 2543672, 3091600, 6785752, 10224039, 12628346, 16000004 and 2 more]; NME1 [PMID 9572882, 9916796, 9924799, 10224039, 10888887, 12628346 and 3 more]; NME1-NME2 [PMID 10224039, 12628346]; NME2 [PMID 9572882, 9916796, 9924799, 10224039, 10888887, 12628346 and 3 more]; NME3 [PMID 9572882, 9916796, 10224039, 10888887, 12628346, 18157129 and 2 more]; NME4 [PMID 9098850, 9572882, 9916796, 10224039, 10888887, 12628346 and 3 more]; NME5 [PMID 9572882, 9916796, 10224039, 10888887, 12628346, 18157129 and 2 more]; NME6 [PMID 9572882, 9916796, 10224039, 10888887, 12628346, 18157129 and 2 more]; NME7 [PMID 9572882, 9916796, 10224039, 10888887, 12628346, 18157129 and 2 more]; PKLR [PMID 1896471, 2040271, 3126495, 10224039, 11960989, 12628346 and 5 more]; PKM [PMID 1896471, 2040271, 3126495, 10224039, 11960989, 12628346 and 5 more]; PYGB [PMID 2667896, 3346228, 10224039, 10949035, 12628346, 17662945]; PYGL [PMID 2667896, 3346228, 10224039, 10949035, 12628346, 17662945]; PYGM [PMID 2667896, 3346228, 10224039, 10949035, 12628346, 17662945]; RRM1 [PMID 10224039, 12628346, 14729598]; RRM2 [PMID 10224039, 12628346, 14729598]; SGPL1 [PMID 1459, 8132483, 10224039, 12628346, 14598172, 18406340]; SLC25A4 [PMID 2648994, 5840415, 5857365, 9587671, 10224039, 11809823 and 4 more]; TMEM54 [PMID 10224039, 12628346].
ATP6V1B2 controls consumption of ATP(4-) [PMID 10224039, 12628346, 17662945]; water [PMID 10224039, 12628346, 17662945].
ATP6V1B2 controls production of ADP [PMID 10224039, 12628346]; hydrogenphosphate [PMID 10224039, 12628346, 17662945]; proton [PMID 10224039, 12628346].
ATP6V1B2 is in a complex with ATP6V0B; ATP6V0C [PMID 25002183]; ATP6V0D1 [PMID 25002183]; ATP6V0E1; ATP6V1A [PMID 25002183]; ATP6V1C1; ATP6V1C2; ATP6V1D; ATP6V1E1; ATP6V1E2; ATP6V1F; ATP6V1G1; ATP6V1G2; ATP6V1G3; ATP6V1H; TCIRG1.